RTF2 (Homo sapiens): relations recorded in Comparative Toxicogenomics Database
Gene-to-gene relations here were derived automatically, often by joining two papers through a shared chemical. They need not mean that one gene acts on the other.

RTF2 has its state changed by AQP7 [PMID 11972053, 32406909]; AQP9 [PMID 11972053, 19341753, 32406909]; AS3MT [PMID 28537708, 32406909]; CTSL [PMID 23968587, 32406909]; GSTO1 [PMID 16930657, 32406909]; OGA; PNP [PMID 12928150, 19248796, 32406909]; SLCO1B1 [PMID 16479312, 32406909].
RTF2 is affected by Resveratrol [PMID 23557933]; aflatoxin B1 [PMID 27153756]; arsenite(3-) [PMID 32406909]; benzo[a]pyrene [PMID 27901495]; bisphenol A [PMID 31601247, 33376534]; copper(II) sulfate [PMID 19549813]; cyclosporin A [PMID 25562108]; diuron [PMID 35967413]; doxorubicin [PMID 29803840]; enzyme inhibitor [PMID 23301498]; ivermectin [PMID 32959892]; perfluorohexanesulfonic acid [PMID 25812627]; perfluorooctane-1-sulfonic acid [PMID 25812627]; perfluorooctanoic acid [PMID 25812627]; ribonucleotide; valproic acid [PMID 29154799].
RTF2 is in a complex with G3BP1.